Organism: Penicillium rubens (strain ATCC 28089 / DSM 1075 / NRRL 1951 / Wisconsin 54-1255) (Penicillium chrysogenum)

Sub-pathway: AMP from IMP
Step 1 of 2: Adenylosuccinate synthetase, gene Pc06g01770, UniProt B6GWE7, EC 6.3.4.4
  IMP + L-aspartate + GTP = N(6)-(1,2-dicarboxyethyl)-AMP + GDP + phosphate + 2 H(+) [RHEA:15753]
  Cofactors: Mg(2+)
  Location: Cytoplasm
  Evidence for the pathway: by sequence model

Pathway: AMP biosynthesis via de novo pathway (purine metabolism) in Penicillium rubens (strain ATCC 28089 / DSM 1075 / NRRL 1951 / Wisconsin 54-1255) (Penicillium chrysogenum).
